Organism: Homo sapiens

Regulation collected from pathway and interaction resources:
- AVP (Vasopressin-neurophysin 2-copeptin) activates [this gene product] [CellChatDB, CellPhoneDB, CellTalkDB, Fantom5, Guide2Pharma, HPMR, HPRD, ICELLNET, Ramilowski2015, Wang, connectomeDB2020, iTALK, scConnect; PMID 10519430, 10780976, 12446593, 15084136, 16158071, 7929452, 9264324, 9322919, 9459574, 9864265, 9884074, 10858434]
- OXT (Oxytocin-neurophysin 1 proprotein) activates [this gene product] [CellPhoneDB, CellTalkDB, Fantom5, Guide2Pharma, ICELLNET, Ramilowski2015, connectomeDB2020, iTALK, scConnect; PMID 16158071, 9264324, 9322919, 9459574, 9884074, 30737392]
- GRK5 (G protein-coupled receptor kinase 5) acts on [this gene product] [HPRD, PhosphoPoint; PMID 10858434]

Intercellular roles and location: cell surface, extracellular, intracellular, plasma membrane, plasma membrane transmembrane, receptor, transmembrane

Target: AVPR1B
Identifier: P47901
Protein name: Vasopressin V1b receptor